cytoplasmic ribosomal small subunit
Organism: Saccharomyces cerevisiae S288C
Source: CYC2008 curated catalogue

Subunits:
- ASC1
- RPS0A
- RPS0B
- RPS10A
- RPS10B
- RPS11A
- RPS11B
- RPS12
- RPS13
- RPS14A
- RPS14B
- RPS15
- RPS16A
- RPS16B
- RPS17A
- RPS17B
- RPS18A
- RPS18B
- RPS19A
- RPS19B
- RPS1A
- RPS1B
- RPS2
- RPS20
- RPS21A
- RPS21B
- RPS22A
- RPS22B
- RPS23A
- RPS23B
- RPS24A
- RPS24B
- RPS25A
- RPS25B
- RPS26A
- RPS26B
- RPS27A
- RPS27B
- RPS28A
- RPS28B
- RPS29A
- RPS29B
- RPS3
- RPS30A
- RPS30B
- RPS31
- RPS4A
- RPS4B
- RPS5
- RPS6A
- RPS6B
- RPS7A
- RPS7B
- RPS8A
- RPS8B
- RPS9A
- RPS9B

Method: Affinity Capture-MS
References: PMID 10404161